A drug group

[Class]
  Hormonal agent

This drug group is Estrogen receptor agonist.
KEGG drug group DG01584

[Members]
  Ethinylestradiol
  D00554  Ethinyl estradiol (USP); Ethinylestradiol (JP19/INN)  <JP>
  D07928  Ethinylestradiol propanesulfonate
  Estradiol
  D00105  Estradiol (JAN/USP/INN)  <JP/US>
  D01413  Estradiol valerate (JAN/USP/INN)  <JP/US>
  D01617  Estradiol dipropionate (JAN)
  D01953  Estradiol benzoate (JP19/USP)
  D04061  Estradiol acetate (USAN)  <US>
  D04063  Estradiol cypionate (USP)  <US>
  D04064  Estradiol enanthate (USAN)
  D04065  Estradiol undecylate (USAN/INN)
  D07918  Estradiol hemihydrate  <US>
  D07919  Estradiol 17 beta-hemisuccinate
  Estriol
  D00185  Estriol (JP19/USP)  <JP>
  D01986  Estriol tripropionate (JAN)
  D01989  Estriol diacetate benzoate (JAN)
  D07920  Estriol succinate
  D07921  Estriol sodium succinate (BAN)
  Estrone
  D00067  Estrone (JAN/USP/INN)
  D00312  Estrone sodium sulfate
  D00948  Estropipate (USP)
  D07221  Promestriene (INN)
  Conjugated estrogen
  D04070  Estrogens, conjugated (JAN/USP)  <JP/US>
  D05987  Synthetic conjugated estrogens, B (USAN)
  D00898  Dienestrol (USP/INN)
  Diethylstilbestrol
  D00577  Diethylstilbestrol (USP/INN)
  D00946  Diethylstilbestrol diphosphate (USP); Fosfestrol (JAN/INN)
  D07826  Hexestrol diphosphate sodium
  D01639  Tibolone (JAN/USAN/INN)
  D07434  Polyestradiol phosphate (INN)
  D04071  Estrogens, esterified (USP)
  beta-Estrogen receptor agonist
  D06631  Prinaberel (USAN/INN)
  D09899  Erteberel (USAN/INN)
  D00575  Mestranol (JP19/USP/INN)
  D00576  Quinestrol (USAN/INN)
  D04041  Equilin (USP)
  D04068  Estrazinol hydrobromide (USAN)
  D05192  Nitromifene citrate (USAN)
  D05212  Nylestriol (USAN); Nilestriol (INN)

[Comment]
  ATC code: G03C
